CPG-oligonucleotide
organism not stated, Comparative Toxicogenomics Database, MeSH C408982

CPG-oligonucleotide results in increased activity of:
- TLR9 (PMID 21823020)

Interactions in context:
- CPG-oligonucleotide binds to and results in increased activity of TLR9 protein (PMID 29319822)
- [CPG-oligonucleotide results in increased activity of TLR9] which results in increased susceptibility to Cisplatin (PMID 21823020)
